Reaction: D-aspartate + 2-oxoglutarate = D-glutamate + oxaloacetate
Mass and charge balanced.
Compounds:
- D-aspartate (MNXM1364496; chebi:29990), C4H6NO4, charge -1, SMILES [NH3+][C@H](CC(=O)[O-])C(=O)[O-]
- 2-oxoglutarate (MNXM1368744; chebi:16810), C5H4O5, charge -2, SMILES O=C([O-])CCC(=O)C(=O)[O-]
- D-glutamate (MNXM331; chebi:29986), C5H8NO4, charge -1, SMILES [NH3+][C@H](CCC(=O)[O-])C(=O)[O-]
- oxaloacetate (MNXM46; chebi:16452), C4H2O5, charge -2, SMILES O=C([O-])CC(=O)C(=O)[O-]

The same reaction in each source database:
- SABIO-RK: 2-Oxoglutarate + D-Aspartate = Oxaloacetate + D-Glutamate

Names: D-amino-acid transaminase
EC numbers: 2.6.1.21 (D-amino-acid transaminase)
Source identifiers: SABIO-RK 15555
MetaNetX MNXR194980
